KF 20274
organism not stated, Comparative Toxicogenomics Database, MeSH C076920

Interactions in context:
- KF 20274 binds to and results in decreased activity of ADORA1 protein (PMID 21675777)
